Organism: Escherichia coli K-12
EC: 1.-.-.-

Function
Translation, ribosomal structure and biogenesis. Makes part of the rut operon, which is required for the utilization of pyrimidines as sole nitrogen source.

Reactions catalysed
3-Aminoacrylate + an unknown reduced electron acceptor => 2-Aminoacrylic acid + an unknown oxidized electron acceptor

Enzyme or complex: predicted aminoacrylate peracid reductase (UPF0076 protein rutC, rutC, UniProt P0AFQ5)